EC 2.10.1.1: molybdopterin molybdotransferase (BRENDA)
BRENDA pathways: molybdenum cofactor biosynthesis
MetaCyc pathways: molybdenum cofactor biosynthesis

Nichols, J.D.; Xiang, S.; Schindelin, H.; Rajagopalan, K.V. Mutational analysis of Escherichia coli MoeA: two functional activities map to the active site cleft (2007), Biochemistry, 46, 78-86.
Organisms: Escherichia coli
Protein: moeA (P12281) (K-12)
Natural substrates and products: adenylyl-molybdopterin + molybdate + 4 H+ -> molybdenum cofactor + AMP + H2O
Function: metabolism (molybdenum cofactor biosynthesis)
Variants: D142N (high activity in vitro); D228A (wild type activity in vitro); D228N (wild type activity in vitro); D259A (high activity in vitro); D59A (high activity in vitro); D59N (high activity in vitro); delPhe53-Arg139 (inactive in vivo, low activity in vitro); E188A (wild type activity in vitro); E188Q (wild type activity in vitro); K275Q (decreased activity in vitro); K279Q (low activity in vitro); R137Q (decreased activity in vitro); R350A (low activity in vitro); S271A (decreased activity in vitro); S371W (low activity in vitro); T100A (decreased activity in vitro); T100W (decreased activity in vitro)
Names used: MoeA

Nichols, J.D.; Rajagopalan, K.V. In vitro molybdenum ligation to molybdopterin using purified components (2005), J. Biol. Chem., 280, 7817-7822.
Organisms: Escherichia coli
Protein: moeA (P12281) (K-12)
Natural substrates and products: adenylyl-molybdopterin + molybdate + 4 H+ -> molybdenum cofactor + AMP + H2O
Activators (+): molybdopterin adenylyltransferase (in presence of Mg2+ and ATP)
Inhibitors (-): glutathione (50% inhibition at 0.4 mM); L-cysteine (50% inhibition at 0.01 mM); molybdopterin adenylyltransferase (in absence of Mg2+ and ATP); Na2S (50% inhibition at 1.3 mM); tungstate (50% inhibition with 75 excess of tungstate)
Function: metabolism (molybdenum cofactor biosynthesis)
Names used: MoeA

Llamas, A.; Otte, T.; Multhaup, G.; Mendel, R.R.; Schwarz, G. The Mechanism of nucleotide-assisted molybdenum insertion into molybdopterin. A novel route toward metal cofactor assembly (2006), J. Biol. Chem., 281, 18343-18350.
Organisms: Arabidopsis thaliana
Protein: CNX1 (Q39054) (domain E)
Natural substrates and products: adenylyl-molybdopterin + molybdate + 4 H+ -> molybdenum cofactor + AMP + H2O
Metals and ions: Mg2+ (required); Mn2+ (required, less efficient); Ni2+ (required, less efficient); Zn2+ (required)
Inhibitors (-): sulfate (less efficient inhibition than tungstate); tungstate (20fold excess to molybdate)
kcat: 0.25 s-1 for molybdate (in presence of Mg2+, pH 7.2, temperature not specified in the publication); 2.5 s-1 for molybdate (in presence of Zn2+, pH 7.2, temperature not specified in the publication)
Function: metabolism (molybdenum cofactor biosynthesis)
Names used: Cnx1 (N-terminal E-domain, gene name)